Reaction: ATP + L-Methionine + tRNA(Met) <-> Diphosphate + AMP + L-Methionyl-tRNA(Met) (SABIO-RK)

Acanthamoeba polyphaga mimivirus: methionine---tRNA ligase (EC 6.1.1.10), MARS (Q5UR82). Source: Virus-encoded aminoacyl-tRNA synthetases: structural and functional characterization of mimivirus TyrRS and MetRS (PMID 17855524).
  - tRNA(Met) + L-Methionine + ATP => AMP + Diphosphate + L-Methionyl-tRNA(Met); rate law Michaelis-Menten; recombinant; pH 7.5, 30 °C; kcat 0.0066 s^-1, Km(L-Methionine) 1.3e-07 M, concentration(ATP) 0.002 M, concentration(L-Methionine) 1e-05 M
  - ATP + tRNA(Met) + L-Methionine => L-Methionyl-tRNA(Met) + Diphosphate + AMP; rate law Michaelis-Menten; recombinant; pH 7.5, 30 °C; concentration(ATP) 0.002 M, concentration(L-Methionine) 1e-05 M, kcat 0.0174 s^-1, Km(L-Methionine) 7.4e-07 M
  - tRNA(Met) + L-Methionine + ATP => Diphosphate + AMP + L-Methionyl-tRNA(Met); rate law Michaelis-Menten; recombinant; pH 7.5, 30 °C; concentration(L-Methionine) 1e-05 M, concentration(ATP) 0.002 M, Km(L-Methionine) 4.7e-07 M, kcat 0.047 s^-1
Enterococcus faecalis: methionine---tRNA ligase (EC 6.1.1.10), metG (Q837B3). Source: Initiation of protein synthesis by folate-sufficient and folate-deficient Streptococcus faecalis R: partial purification and properties of methionyl-transfer ribonucleic acid synthetase and methionyl-transfer ribonucleic acid formyltransferase (PMID 4206871).
  - tRNA(Met) + ATP + L-Methionine => AMP + L-Methionyl-tRNA(Met) + Diphosphate; rate law Michaelis-Menten; pH 7.6, 30 °C; concentration(L-Methionine) 7.5e-05 M, Km(L-Methionine) 4e-05 M, concentration(ATP) 0.004 M
  - ATP + tRNA(Met) + L-Methionine => L-Methionyl-tRNA(Met) + AMP + Diphosphate; rate law Michaelis-Menten; pH 7.6, 30 °C; concentration(L-Methionine) 7.5e-05 M, Km(L-Methionine) 4.5e-05 M, concentration(ATP) 0.004 M
  - L-Methionine + tRNA(Met) + ATP => Diphosphate + AMP + L-Methionyl-tRNA(Met); rate law Michaelis-Menten; pH 7.6, 30 °C; concentration(L-Methionine) 7.5e-05 M, concentration(ATP) 0.004 M, Km(ATP) 0.0008 M
  - tRNA(Met) + L-Methionine + ATP => Diphosphate + L-Methionyl-tRNA(Met) + AMP; rate law Michaelis-Menten; pH 7.6, 30 °C; Km(L-Methionine) 0.00067 M, concentration(L-Methionine) 7.5e-05 M, concentration(ATP) 0.004 M
  - ATP + tRNA(Met) + L-Methionine => Diphosphate + L-Methionyl-tRNA(Met) + AMP; rate law Michaelis-Menten; pH 7.6, 30 °C; Km(tRNA(Met)) 9e-07 M, concentration(L-Methionine) 7.5e-05 M, concentration(ATP) 0.004 M
  - ATP + tRNA(Met) + L-Methionine => Diphosphate + L-Methionyl-tRNA(Met) + AMP; rate law Michaelis-Menten; pH 7.6, 30 °C; Km(tRNA(Met)) 1.4e-06 M, concentration(L-Methionine) 7.5e-05 M, concentration(ATP) 0.004 M
  - L-Methionine + ATP + tRNA(Met) => Diphosphate + AMP + L-Methionyl-tRNA(Met); rate law Michaelis-Menten; pH 7.6, 30 °C; concentration(L-Methionine) 7.5e-05 M, Km(tRNA(Met)) 9e-07 M, concentration(ATP) 0.004 M
  - tRNA(Met) + L-Methionine + ATP => AMP + Diphosphate + L-Methionyl-tRNA(Met); rate law Michaelis-Menten; pH 7.6, 30 °C; concentration(L-Methionine) 7.5e-05 M, Km(tRNA(Met)) 1.5e-06 M, concentration(ATP) 0.004 M
  - L-Methionine + tRNA(Met) + ATP => AMP + Diphosphate + L-Methionyl-tRNA(Met); rate law Michaelis-Menten; pH 7.6, 30 °C; Km(tRNA(Met)) 1.3e-06 M, concentration(L-Methionine) 7.5e-05 M, concentration(ATP) 0.004 M
  - L-Methionine + tRNA(Met) + ATP => Diphosphate + AMP + L-Methionyl-tRNA(Met); rate law Michaelis-Menten; pH 7.6, 30 °C; Km(tRNA(Met)) 1e-06 M, concentration(ATP) 0.004 M, concentration(L-Methionine) 7.5e-05 M
  - ATP + L-Methionine + tRNA(Met) => L-Methionyl-tRNA(Met) + AMP + Diphosphate; rate law Michaelis-Menten; pH 7.6, 30 °C; Km(tRNA(Met)) 8e-07 M, concentration(L-Methionine) 7.5e-05 M, concentration(ATP) 0.004 M
  - L-Methionine + ATP + tRNA(Met) => L-Methionyl-tRNA(Met) + Diphosphate + AMP; rate law Michaelis-Menten; pH 7.6, 30 °C; concentration(ATP) 0.004 M, concentration(L-Methionine) 7.5e-05 M, Km(tRNA(Met)) 8e-07 M